Type: small molecule
Organism: Homo sapiens

Curated causal relations that act on it:
1. CPT1A (Carnitine O-palmitoyltransferase 1, liver isoform) up-regulates the quantity of [this small molecule] by chemical modification.
  Evidence (PMID 14517221; Homo sapiens): Carnitine palmitoyltransferase 1A (CPT1A) is the key regulatory enzyme of hepatic long-chain fatty acid beta-oxidation. The first component of this system is CPT1, an integral mitochondrial outer membrane protein, which catalyzes the transfer of long-chain acyl group of the acyl-CoA ester to carnitine. CPT1 is tightly regulated by its physiological inhibitor malonyl-CoA, the first intermediate in fatty acid biosynthesis. Three CPT1 isoforms with various tissue distribution and encoded by distinct genes have been identified (1., 2.): a liver (CPT1A or L-CPT1) (8.), a muscle (CPT1B or M-CPT1) (9.), and a brain isoform (CPT1C).
2. CPT1B (Carnitine O-palmitoyltransferase 1, muscle isoform) up-regulates the quantity of [this small molecule] by chemical modification.
  Evidence (PMID 14517221; Homo sapiens): Carnitine palmitoyltransferase 1A (CPT1A) is the key regulatory enzyme of hepatic long-chain fatty acid beta-oxidation. The first component of this system is CPT1, an integral mitochondrial outer membrane protein, which catalyzes the transfer of long-chain acyl group of the acyl-CoA ester to carnitine. CPT1 is tightly regulated by its physiological inhibitor malonyl-CoA, the first intermediate in fatty acid biosynthesis. Three CPT1 isoforms with various tissue distribution and encoded by distinct genes have been identified (1., 2.): a liver (CPT1A or L-CPT1) (8.), a muscle (CPT1B or M-CPT1) (9.), and a brain isoform (CPT1C).
3. CPT1C (Palmitoyl thioesterase CPT1C) up-regulates the quantity of [this small molecule] by chemical modification.
  Evidence (PMID 14517221; Homo sapiens): Carnitine palmitoyltransferase 1A (CPT1A) is the key regulatory enzyme of hepatic long-chain fatty acid beta-oxidation. The first component of this system is CPT1, an integral mitochondrial outer membrane protein, which catalyzes the transfer of long-chain acyl group of the acyl-CoA ester to carnitine. CPT1 is tightly regulated by its physiological inhibitor malonyl-CoA, the first intermediate in fatty acid biosynthesis. Three CPT1 isoforms with various tissue distribution and encoded by distinct genes have been identified (1., 2.): a liver (CPT1A or L-CPT1) (8.), a muscle (CPT1B or M-CPT1) (9.), and a brain isoform (CPT1C).
4. (R)-carnitine (small molecule) up-regulates the quantity of [this small molecule] as its precursor.
  Evidence (PMID 14517221; Homo sapiens): Carnitine palmitoyltransferase 1A (CPT1A) is the key regulatory enzyme of hepatic long-chain fatty acid beta-oxidation. The first component of this system is CPT1, an integral mitochondrial outer membrane protein, which catalyzes the transfer of long-chain acyl group of the acyl-CoA ester to carnitine. CPT1 is tightly regulated by its physiological inhibitor malonyl-CoA, the first intermediate in fatty acid biosynthesis. Three CPT1 isoforms with various tissue distribution and encoded by distinct genes have been identified (1., 2.): a liver (CPT1A or L-CPT1) (8.), a muscle (CPT1B or M-CPT1) (9.), and a brain isoform (CPT1C).
5. palmitoyl-CoA(4-) (small molecule) up-regulates the quantity of [this small molecule] as its precursor.
  Evidence (PMID 14517221; Homo sapiens): Carnitine palmitoyltransferase 1A (CPT1A) is the key regulatory enzyme of hepatic long-chain fatty acid beta-oxidation. The first component of this system is CPT1, an integral mitochondrial outer membrane protein, which catalyzes the transfer of long-chain acyl group of the acyl-CoA ester to carnitine. CPT1 is tightly regulated by its physiological inhibitor malonyl-CoA, the first intermediate in fatty acid biosynthesis. Three CPT1 isoforms with various tissue distribution and encoded by distinct genes have been identified (1., 2.): a liver (CPT1A or L-CPT1) (8.), a muscle (CPT1B or M-CPT1) (9.), and a brain isoform (CPT1C).

Regulated entity: O-palmitoyl-L-carnitine
Identifier: CHEBI:17490